# HADHA deficiency
KEGG variant 3030v1, Homo sapiens
Type: Loss of function
Gene: HADHA  trifunctional enzyme subunit alpha, mitochondrial precursor

[Variations]
- mutations; OmimVar: 600890

[Networks]
- beta-Oxidation in mitochondria (nt06020)

[Diseases]
- LCHAD deficiency (H00489)

[References]
- Baskin B et al. Paternal isodisomy of chromosome 2 as a cause of long chain 3-hydroxyacyl-CoA dehydrogenase (LCHAD) deficiency. Am J Med Genet A 152A:1808-11 (2010) doi:10.1002/ajmg.a.33462
